Duligotuzumab (USAN)
KEGG drug D11750

## Properties
Formula: C6416H9920N1704O2028S44
Exact mass: 144695.3204
Mol weight: 144784.56
Type: Peptide Bispecific antibody
Sequence: (Heavy chain) EVQLVESGGG LVQPGGSLRL SCAASGFTLS GDWIHWVRQA PGKGLEWVGE ISAAGGYTDY ADSVKGRFTI SADTSKNTAY LQMNSLRAED TAVYYCARES RVSFEAAMDY WGQGTLVTVS SASTKGPSVF PLAPSSKSTS GGTAALGCLV KDYFPEPVTV SWNSGALTSG VHTFPAVLQS SGLYSLSSVV TVPSSSLGTQ TYICNVNHKP SNTKVDKKVE PKSCDKTHTC PPCPAPELLG GPSVFLFPPK PKDTLMISRT PEVTCVVVDV SHEDPEVKFN WYVDGVEVHN AKTKPREEQY NSTYRVVSVL TVLHQDWLNG KEYKCKVSNK ALPAPIEKTI SKAKGQPREP QVYTLPPSRE EMTKNQVSLT CLVKGFYPSD IAVEWESNGQ PENNYKTTPP VLDSDGSFFL YSKLTVDKSR WQQGNVFSCS VMHEALHNHY TQKSLSLSPG K (Light chain) DIQMTQSPSS LSASVGDRVT ITCRASQNIA TDVAWYQQKP GKAPKLLIYS ASFLYSGVPS RFSGSGSGTD FTLTISSLQP EDFATYYCQQ SEPEPYTFGQ GTKVEIKRTV AAPSVFIFPP SDEQLKSGTA SVVCLLNNFY PREAKVQWKV DNALQSGNSQ ESVTEQDSKD STYSLSSTLT LSKADYEKHK VYACEVTHQG LSSPVTKSFN RGEC (Disulfide bridge: H22-H96, H148-H204, H224-L214, H230-H'230, H233-H'233, H265-H325, H371-H429, H'22-H'96, H'148-H'204, H'224-L'214, H'265-H'325, H'371-H'429, L23-L88, L134-L194, L'23-L'88, L'134-L'194)

## Efficacy
Antineoplastic

## Targets
EGFR
ERBB3 (HER3)

## Pathways of the targets
MAPK signaling pathway (hsa04010)
ErbB signaling pathway (hsa04012)
PI3K-Akt signaling pathway (hsa04151)

## Classification
Target-based classification of drugs > Protein kinases > Receptor tyrosine kinases (RTK) > EGFR family > EGFR
Target-based classification of drugs > Protein kinases > Receptor tyrosine kinases (RTK) > EGFR family > ERBB3 (HER3)

## Comment
Treatment of solid tumors

## Cross-references
CAS: 1314238-96-4
PubChem: 405226616
